GC-376
Type: synthetic organic

Targets:
- calpain 1 [CAPN1] (inhibitor, inhibition; pIC50 7.1; human; PMID 34414360)
- cathepsin K [CTSK] (inhibitor, inhibition; pIC50 7.6; human; PMID 34414360)
- cathepsin L [CTSL] (inhibitor, inhibition; pIC50 8.4; human; PMID 34414360)
- CoV 3C-like (main) protease (inhibitor, inhibition; pIC50 7.4; sars-cov-2; PMID 34414360)
- CoV 3C-like (main) protease (inhibitor, inhibition; pIC50 7.1; sars-cov-2; PMID 35142215)
- CoV 3C-like (main) protease (inhibitor, inhibition; pIC50 6.4; sars-cov-2; PMID 34210738)
- CoV 3C-like (main) protease (inhibitor, inhibition; pIC50 7.3; sars-cov; PMID 32855413)
- CoV 3C-like (main) protease (inhibitor, inhibition; pIC50 6.7; sars-cov-2; PMID 32855413)
- CoV 3C-like (main) protease (inhibitor, inhibition; pIC50 7.5; sars-cov-2; PMID 32541865)
- CoV 3C-like (main) protease (inhibitor, inhibition; pIC50 7.4; sars-cov; PMID 34414360)